Dietary and Metabolic Control of Stem Cell Function in Physiology and Cancer
Dietary and Metabolic Control of Stem Cell Function in Physiology and Cancer. Maria M. Mihaylova, et al. Cell Stem Cell. ;14(3):292-305. PMC3992244, F2

Growth factor binding to receptor tyrosine kinases activates PI3K (phosphatidylinositol 3-kinase) and PTEN suppresses signaling through this pathway. PI3K and mTORC2 activate AKT, which regulates mTORC1 activity by inhibition of the TSC1/2 complex. Independently, the Rag-GTPases control mTORC1 activity in response to nutrients, such as amino acids and glucose, at the lysosome surface. Multiple pathways downstream of active mTORC1 control anabolic processes, including protein and lipid synthesis and inhibit catabolic processes like autophagy. S6 kinase 1 (S6K1) regulates protein synthesis and ribosome biogenesis and 4E-BP1 regulates cap-dependent protein translation. Deletion of PTEN or TSC1 leads to the activation of mTORC1 and to stem cell depletion. Treatment with mTORC1 inhibitor, rapamycin, restores loss of stem cell function. The energy sensor AMPK becomes activated in response to glucose starvation and relative increases in the ratio of AMP and ADP to ATP levels. AMPK is phosphorylated and activated in an AMP dependent manner by the upstream master kinase LKB1 and in turn negatively regulates mTORC1 to promote catabolic, energy producing processes such as autophagy and fatty acid oxidation. Another intracellular sensor, SIRT1, becomes activated in response to relative increases in the ratio of NAD+ to NADH to regulate the activity of FOXO transcription factors. FOXO family members control expression of genes involved in oxidative stress, cell death, cell cycle control and metabolism, which are important for stem cell maintenance.

Text mining of the figure suggests these Homo sapiens genes: PTEN, AAMP, MTOR, RICTOR, TSC2, TSC1, SIRT1
